MNXR164876: phospholipid sn-1 acylhydrolase

Reaction: a fatty acid + 2-arachidonoyl-sn-glycero-3-phospho-D-myo-inositol 4,5-bisphosphate = a 1-acyl-2-arachidonoyl-sn-glycero-3-phospho-D-myo-inositol 4,5-bisphosphate + H2O
Not balanced or not checked.
Compounds:
- a fatty acid (MNXM739618; metacycM:Fatty-Acids), CO2*, charge -1, SMILES [*]C(=O)[O-]
- 2-arachidonoyl-sn-glycero-3-phospho-D-myo-inositol 4,5-bisphosphate (MNXM819433; metacycM:CPD-22224), C29H46O18P3, charge -5, SMILES CCCCC/C=C\C/C=C\C/C=C\C/C=C\CCCC(=O)O[C@H](CO)COP(=O)([O-])O[C@@H]1[C@H](O)[C@H](O)[C@@H](OP(=O)([O-])[O-])[C@H](OP(=O)([O-])[O-])[C@H]1O
- a 1-acyl-2-arachidonoyl-sn-glycero-3-phospho-D-myo-inositol 4,5-bisphosphate (MNXM743739; metacycM:2-Arachidonoyl-Phosphatidylinositols), C30H45O19P3*, charge -5, SMILES [*]C(=O)OC[C@H](COP(=O)([O-])O[C@@H]1[C@H](O)[C@H](O)[C@@H](OP(=O)([O-])[O-])[C@H](OP(=O)([O-])[O-])[C@H]1O)OC(=O)CCC/C=C\C/C=C\C/C=C\C/C=C\CCCCC
- H2O (WATER; mnx:WATER), H2O, charge 0, SMILES [H]O[H]
EC numbers: 3.1.1.118 (phospholipid sn-1 acylhydrolase)

The same reaction in each source database:
- MetaCyc RXN-20521: a 1-acyl-2-arachidonoyl-sn-glycero-3-phospho-D-myo-inositol 4,5-bisphosphate + H2O => 2-arachidonoyl-sn-glycero-3-phospho-D-myo-inositol 4,5-bisphosphate + a fatty acid + H+
